Poly(ribitol phosphate) teichoic acid biosynthesis in Staphylococcus aureus (strain MW2)

Class: Cell wall biogenesis

Member: N-acetylglucosaminyldiphosphoundecaprenol N-acetyl-beta-D-mannosaminyltransferase, gene tarA (MW0598), UniProt Q8NXS7, EC 2.4.1.187
  UDP-N-acetyl-alpha-D-mannosamine + N-acetyl-alpha-D-glucosaminyl-di-trans,octa-cis-undecaprenyl diphosphate = N-acetyl-beta-D-mannosaminyl-(1->4)-N-acetyl-alpha-D-glucosaminyl di-trans,octa-cis-undecaprenyl diphosphate + UDP + H(+) [RHEA:16053]
  Function: Catalyzes the conversion of GlcNAc-PP-undecaprenol into ManNAc-GlcNAc-PP-undecaprenol, the first committed lipid intermediate in the de novo synthesis of teichoic acid.
  Evidence for the pathway: curator inference
Member: Ribitol-5-phosphate cytidylyltransferase 1, gene tarI1 (MW0231), UniProt Q7A1W0, EC 2.7.7.40
  D-ribitol 5-phosphate + CTP + H(+) = CDP-L-ribitol + diphosphate [RHEA:12456]
  Function: Catalyzes the transfer of the cytidylyl group of CTP to D-ribitol 5-phosphate.
  Evidence for the pathway: by sequence model
Member: Ribitol-5-phosphate cytidylyltransferase 2, gene tarI2 (MW0227), UniProt Q8NYI0, EC 2.7.7.40
  D-ribitol 5-phosphate + CTP + H(+) = CDP-L-ribitol + diphosphate [RHEA:12456]
  Function: Catalyzes the transfer of the cytidylyl group of CTP to D-ribitol 5-phosphate.
  Evidence for the pathway: by sequence model
Member: Poly(ribitol-phosphate) beta-N-acetylglucosaminyltransferase TarS, gene tarS (MW0234), UniProt A0A0H3JVA1, EC 2.4.1.355
  4-O-[(D-ribitylphospho)(n)-di{(2R)-glycerylphospho}]-N-acetyl-beta-D-mannosaminyl-(1->4)-N-acetyl-alpha-D-glucosaminyl di-trans,octa-cis-undecaprenyl diphosphate + n UDP-N-acetyl-alpha-D-glucosamine = 4-O-([2-N-acetyl-beta-D-glucosaminyl-1-D-ribitylphospho](n)-di{[2R]-1-glycerylphospho})-N-acetyl-beta-D-mannosaminyl-(1->4)-N-acetyl-alpha-D-glucosaminyl di-trans,octa-cis-undecaprenyl diphosphate + n UDP + n H(+) [RHEA:55672] PMID:23027967
  Cofactors: Mn(2+)
  Evidence for the pathway: experimental (PMID:23027967)
